campesterol + UDP-alpha-D-glucose = campesteryl 3-beta-D-glucoside + UDP + H(+)
Rhea reaction RHEA:61852

Left side:
- campesterol: CHEBI:28623; formula C28H48O, charge 0; SMILES CC(C)[C@H](C)CC[C@@H](C)[C@H]1CC[C@H]2[C@@H]3CC=C4C[C@@H](O)CC[C@]4(C)[C@H]3CC[C@]12C
- UDP-alpha-D-glucose [UDP-α-D-glucose(2−)]: CHEBI:58885; formula C15H22N2O17P2, charge -2; SMILES O=c1ccn([C@@H]2O[C@H](COP(=O)([O-])OP(=O)([O-])O[C@H]3O[C@H](CO)[C@@H](O)[C@H](O)[C@H]3O)[C@@H](O)[C@H]2O)c(=O)[nH]1
Right side:
- campesteryl 3-beta-D-glucoside [campesterol 3-β-D-glucoside]: CHEBI:145072; formula C34H58O6, charge 0; SMILES CC(C)[C@H](C)CC[C@@H](C)[C@H]1CC[C@H]2[C@@H]3CC=C4C[C@@H](O[C@@H]5O[C@H](CO)[C@@H](O)[C@H](O)[C@H]5O)CC[C@]4(C)[C@H]3CC[C@]12C
- UDP [UDP(3−)]: CHEBI:58223; formula C9H11N2O12P2, charge -3; SMILES O=c1ccn([C@@H]2O[C@H](COP(=O)([O-])OP(=O)([O-])[O-])[C@@H](O)[C@H]2O)c(=O)[nH]1
- H(+) [hydron]: CHEBI:15378; formula H, charge 1; SMILES [H+]
Reaction SMILES (left to right): [H][C@@]12C/C=C3/C[C@@H](O)CC[C@]3(C)[C@@]1([H])CC[C@@]1(C)[C@@]2([H])CC[C@]1([H])[C@H](C)CC[C@@H](C)C(C)C.O=C1C=CN([C@@H]2O[C@H](COP(=O)([O-])OP(=O)([O-])O[C@H]3O[C@H](CO)[C@@H](O)[C@H](O)[C@H]3O)[C@@H](O)[C@H]2O)C(=O)N1>>[H][C@@]12CC=C3C[C@@H](O[C@@H]4O[C@H](CO)[C@@H](O)[C@H](O)[C@H]4O)CC[C@]3(C)[C@@]1([H])CC[C@@]1(C)[C@@]2([H])CC[C@]1([H])[C@H](C)CC[C@@H](C)C(C)C.O=C1C=CN([C@@H]2O[C@H](COP(=O)([O-])OP(=O)([O-])[O-])[C@@H](O)[C@H]2O)C(=O)N1.[H+]
Status: approved, chemically balanced.
Gene Ontology function: GO:0016906 sterol 3-beta-glucosyltransferase activity
Specific form of: a sterol + UDP-alpha-D-glucose = a sterol 3-beta-D-glucoside + UDP + H(+) (RHEA:22724)

Literature: PMID:28649260
